MNXR96416: Transport of succinyl carnitine into cytosol

Reaction: O-succinylcarnitine (MNXM729943) [side 1] = O-succinylcarnitine (MNXM729943) [side 2]
Mass and charge balanced. Transport between compartments.
Compounds:
- O-succinylcarnitine (MNXM729943; chebi:73034), C11H19NO6, charge 0, SMILES C[N+](C)(C)CC(CC(=O)[O-])OC(=O)CCC(=O)O

The same reaction in each source database:
- BiGG C4DCCACT (Transport of succinyl carnitine into cytosol): Succinyl carnitine [cytosol] = Succinyl carnitine [peroxisome]
- BiGG C4DCe (Transport of succinyl carnitine into the extra cellular space): Succinyl carnitine [extracellular] = Succinyl carnitine [cytosol]
- BiGG EX_c4dc_e (Exchange reaction for succinyl carnitine): Succinyl carnitine [model boundary] = Succinyl carnitine [extracellular]
- VMH C4DCCACT: succinyl carnitine [peroxisome] => succinyl carnitine [cytosol]
- VMH C4DCe: succinyl carnitine [cytosol] => succinyl carnitine [extracellular]
- VMH C4DCtr: succinyl carnitine [extracellular] => succinyl carnitine [cytosol]
